Pathway: selenocysteinyl-tRNA(Sec) biosynthesis
Organism: Afipia carboxidovorans (strain ATCC 49405 / DSM 1227 / KCTC 32145 / OM5) (Oligotropha carboxidovorans)

Class: Aminoacyl-tRNA biosynthesis

Sub-pathway: L-seryl-tRNA(Sec) from L-serine and tRNA(Sec)
Step 1 of 1: Serine--tRNA ligase, gene serS (OCAR_6264), UniProt B6JFP3, EC 6.1.1.11
  tRNA(Ser) + L-serine + ATP = L-seryl-tRNA(Ser) + AMP + diphosphate + H(+) [RHEA:12292]
  tRNA(Sec) + L-serine + ATP = L-seryl-tRNA(Sec) + AMP + diphosphate + H(+) [RHEA:42580]
  Location: Cytoplasm
  Function: Catalyzes the attachment of serine to tRNA(Ser). Is also able to aminoacylate tRNA(Sec) with serine, to form the misacylated tRNA L-seryl-tRNA(Sec), which will be further converted into selenocysteinyl-tRNA(Sec).
  Evidence for the pathway: by sequence model
